A glycan

Properties:
- Mass: 1988.8 (Asn)
- Composition: (Gal)3 (GlcNAc)5 (Man)3 (Asn)1

Name of this glycan: (Gal)3 (GlcNAc)5 (Man)3 (Asn)1
KEGG glycan G04185

Cross-references:
- CCSD
- GlyTouCan: G24327OK
- JCGGDB: JCGG-STR020995
